Arginase-2, mitochondrial (gene ARG2, UniProt Q58DL1, BMDBP00558)

Organism: Bos taurus
Type: enzyme
EC: 3.5.3.1
General function: Amino acid transport and metabolism
Specific function: May play a role in the regulation of extra-urea cycle arginine metabolism and also in down-regulation of nitric oxide synthesis. Extrahepatic arginase functions to regulate L-arginine bioavailability to nitric oxid synthase (NOS). Arginine metabolism is a critical regulator of innate and adaptive immune responses. Seems to be involved in negative regulation of the survival capacity of activated T cells. May suppress inflammation-related signaling in asthmatic airway epithelium. May play a role in promoting prenatal immune suppression. Regulates RPS6KB1 signaling, which promotes endothelial cell senescence and inflammation and implicates NOS3/eNOS dysfunction. Can inhibit endothelial autophagy independently of its enzymatic activity implicating mTORC2 signaling. Involved in vascular smooth muscle cell senescence and apoptosis independently of its enzymatic activity.

Pathways
L-ornithine and urea from L-arginine: step 1/1; Nitrogen metabolism; Urea Cycle (SMP0087224)

Associated metabolites
Ornithine; Urea; L-Arginine; Manganese